Pathway: molybdopterin biosynthesis
Organism: Staphylococcus aureus (strain JH1)

Class: Cofactor biosynthesis

Member: GTP 3',8-cyclase, gene moaA (SaurJH1_2335), UniProt A6U3Z2, EC 4.1.99.22
  GTP + AH2 + S-adenosyl-L-methionine = (8S)-3',8-cyclo-7,8-dihydroguanosine 5'-triphosphate + 5'-deoxyadenosine + L-methionine + A + H(+) [RHEA:49576]
  Cofactors: [4Fe-4S] cluster
  Function: Catalyzes the cyclization of GTP to (8S)-3',8-cyclo-7,8-dihydroguanosine 5'-triphosphate.
  Evidence for the pathway: by sequence model
Member: Cyclic pyranopterin monophosphate synthase, gene moaC (SaurJH1_2341), UniProt A6U3Z8, EC 4.6.1.17
  (8S)-3',8-cyclo-7,8-dihydroguanosine 5'-triphosphate = cyclic pyranopterin phosphate + diphosphate [RHEA:49580]
  Function: Catalyzes the conversion of (8S)-3',8-cyclo-7,8-dihydroguanosine 5'-triphosphate to cyclic pyranopterin monophosphate (cPMP).
  Evidence for the pathway: by sequence model
